Causal activity model. Organism: Mus musculus.

1. activity of Ppdpf [PMID 34031390]
   is causally upstream of or within liver development [PMID 34031390]
2. activity of Ppdpf [PMID 34031390]
   is causally upstream of or within TORC1 signaling [PMID 34031390]
3. activity of Ppdpf [PMID 34031390]
   is causally upstream of or within regulation of protein binding [PMID 34031390]

Gene products: Ppdpf

Model: Poc1b mouse PMID:34031390